Ortholog: amyloid beta A4 precursor protein-binding family A member 1
KEGG ortholog K04531
Symbol: APBA1, X11

Functional classification
KEGG Orthology (KO) > Brite Hierarchies > Protein families: genetic information processing > Membrane trafficking
Membrane trafficking > Exocytosis > Calcium ion-dependent exocytosis > Others
Membrane trafficking > Endocytosis > Clathrin-mediated endocytosis > LDLR adaptor proteins

Genes in model organisms
Homo sapiens (human): APBA1
Mus musculus (house mouse): Apba1
Drosophila melanogaster (fruit fly): X11Lbeta, X11L
Caenorhabditis elegans (nematode): lin-10
Rattus norvegicus (rat): Apba1
Danio rerio (zebrafish): apba1a, apba1b

Cross-references
GO: 0001540

References
Okamoto M and Sudhof TC. Mints, Munc18-interacting proteins in synaptic vesicle exocytosis. J Biol Chem 272:31459-64 (1997) PMID:9395480
Gauthier KD and Rocheleau CE. LIN-10 can promote LET-23 EGFR signaling and trafficking independently of LIN-2 and LIN-7. Mol Biol Cell 32:788-799 (2021) doi:10.1091/mbc.E20-07-0490
